One subsystem of OptFlux repository model iCyc792, a genome-scale metabolic model of an organism that the file does not name: 1 reaction and 1 gene.
The model file names no subsystems; reactions are grouped by the subsystem or pathway that their identifiers have in BiGG, VMH, KEGG or MetaCyc, so a group may be only a fragment of its pathway.

reaction | equation | compartment | EC | gene rule | PMID
S-adenosyl-L-methionine:caffeoyl-CoA 3-O-methyltransferase | S-Adenosyl-L-methionine + 5-Hydroxyferuloyl-CoA <-> H+ + S-Adenosyl-homocysteine + Sinapoyl-CoA | cytosol | 2.1.1.104 | PCC7424_4982 | -

Subsystem: Phenylpropanoid biosynthesis